# Anagrelide Drug Metabolism Action Pathway (PW144390)

Organism: Homo sapiens
Category: Drug Action

## Compounds and other labels in the diagram
Anagrelide